cis,cis-Muconate (cpd01630) in ModelSEED biochemistry

formula C6H4O4, charge -2, mass 140.0; SMILES O=C([O-])/C=C\C=C/C(=O)[O-]; InChIKey TXXHDPDFNKHHGW-CCAGOZQPSA-L

Synonyms: (2Z,4Z)-hexa-2,4-dienedioate; cis,cis-hexadienedioate; cis,cis-muconic acid; cis,cis-2,4-Hexadienedioic acid; cis,cis-Hexadienedioate

KEGG C02480; MetaCyc CIS-CIS-MUCONATE; ChEBI 32379; BiGG ccmuac

Formed in:
- O2 + Catechol => 2 H+ + cis,cis-Muconate (rxn00588, EC 1.13.11.1)
- Muconolactone <=> H+ + cis,cis-Muconate (rxn02782, EC 5.5.1.1)
- H+ [outside] + cis,cis-Muconate [third compartment] <=> H+ [inside] + cis,cis-Muconate [inside] (rxn12434)
- H+ [outside] + cis,cis-Muconate [outside] <=> H+ [inside] + cis,cis-Muconate [inside] (rxn13854)
Consumed in:
- H+ + cis,cis-Muconate <=> mucolactone (rxn12678, EC 5.5.1.1)
- H+ + cis,cis-Muconate <=> (S)-5-Oxo-2,5-dihydrofuran-2-acetate (rxn15641, EC 5.5.1.1)